Interleukin-1 (IL-1) structural pathway
Organism: Homo sapiens. WikiPathways WP2637.
Classified as: signaling pathway; interleukin-1 signaling pathway

IL-1 signaling pathway reconstructed by combining related pathways and information from the literature. This detailed map of IL-1 signaling presents the protein-protein interactions and the resulting cellular events. The colored nodes represent proteins having experimentally identified 3D structures and the white nodes are the proteins without 3D structures. The edges represent protein-protein interactions (straight/dashed arrows relate to available/unavailable 3D structures of proteins) or associations leading to cellular events such as cell cycle or gene expression (dashed arrows beginning with circular heads).


Pathway published in doi:10.1371/journal.pcbi.1003470.g002.

Proteins on this pathway have targeted assays available via the CPTAC Assay Portal.

Steps of the pathway:
- TAB1 is linked to TAK1 (MAP3K7) (PMID 22307082)
- TAK1 (MAP3K7) is linked to TAB2
- TAK1 (MAP3K7) -> NIK (MAP3K14)
- TAB2 is linked to TAB3
- NIK (MAP3K14) -> IKKalpha (CHUK)
- IKKalpha (CHUK) is linked to IKKgamma (TANK)
- IKKalpha (CHUK) -> IKKbeta (IKBKB)
- IKKgamma (TANK) is linked to IKKbeta (IKBKB)
- IKKbeta (IKBKB) -> TPL2 (MAP3K8)
- TPL2 (MAP3K8) -> MAPKp38beta (MAPK11)
- TPL2 (MAP3K8) -> MAPKp38alpha (MAPK14)
- TPL2 (MAP3K8) -> (JNK1 (MAPK8), JNK2 (MAPK9), JNK3 (MAPK10))
- TPL2 (MAP3K8) -> (ERK1 (MAPK3), ERK2 (MAPK1))
- TPL2 (MAP3K8) -> MKK2 (MAP2K2)
- MAPKp38beta (MAPK11) -> MAPKAPK2
- MAPKp38beta (MAPK11) -> MSK1 (RPS6KA5)
- MAPKp38beta (MAPK11) -> ATF2
- MAPKp38beta (MAPK11) -> ELK1
- MAPKp38beta (MAPK11) -> MBP
- MAPKp38beta (MAPK11) -> Mnk1 (MKNK1)
- MAPKAPK2 -> HSP27 (SAFB)
- MSK1 (RPS6KA5) -> CREB341
- MSK1 (RPS6KA5) -> Histone H3
- CREB341 -> [Modification] [nucleus]
- Histone H3 -> [cyclinD1 etc.] [nucleus]
- ATF2 -> [Modification] [nucleus]
- Mnk1 (MKNK1) -> eIF-4E (EIF4E)
- eIF-4E (EIF4E) -> [Translation]
- MAPKp38alpha (MAPK14) -> MAPKAPK2
- MAPKp38alpha (MAPK14) -> MSK1 (RPS6KA5)
- MAPKp38alpha (MAPK14) -> ATF2
- MAPKp38alpha (MAPK14) -> ELK1
- MAPKp38alpha (MAPK14) -> MBP
- MAPKp38alpha (MAPK14) -> Mnk1 (MKNK1)
- (JNK1 (MAPK8), JNK2 (MAPK9), JNK3 (MAPK10)) -> ATF2
- (JNK1 (MAPK8), JNK2 (MAPK9), JNK3 (MAPK10)) -> ELK1
- (JNK1 (MAPK8), JNK2 (MAPK9), JNK3 (MAPK10)) -> c-Jun (MAPK9)
- (JNK1 (MAPK8), JNK2 (MAPK9), JNK3 (MAPK10)) -> c-Fos
- c-Jun (MAPK9) is linked to c-Fos
- c-Jun (MAPK9) -> [B-defensin2 etc] [nucleus]
- c-Fos -> [B-defensin2 etc] [nucleus]
- (ERK1 (MAPK3), ERK2 (MAPK1)) -> MSK1 (RPS6KA5)
- (ERK1 (MAPK3), ERK2 (MAPK1)) -> ATF2
- (ERK1 (MAPK3), ERK2 (MAPK1)) -> ELK1
- (ERK1 (MAPK3), ERK2 (MAPK1)) -> MBP
- (ERK1 (MAPK3), ERK2 (MAPK1)) -> Mnk1 (MKNK1)
- (ERK1 (MAPK3), ERK2 (MAPK1)) -> c-Fos
- (ERK1 (MAPK3), ERK2 (MAPK1)) -> c-Myc
- (ERK1 (MAPK3), ERK2 (MAPK1)) -> Mnk2 (MKNK2)
- c-Myc -> [Cell Cycle] [nucleus]
- MKK2 (MAP2K2) -> (ERK1 (MAPK3), ERK2 (MAPK1))
- IL1A -> IL1R1
- IL1A -> IL1RAP
- IL1R1 -> IRAK1
- IL1R1 -> MYD88
- IL1R1 -> TOLLIP
- IL1R1 is linked to IL1RAP
- IRAK1 is linked to IRAK2
- IRAK2 is linked to TRAF6
- TRAF6 -> MEKK3 (MAP3K3)
- TRAF6 -> MEKK1 (MAP3K1)
- TRAF6 -> (TAK1 (MAP3K7), TAB1, TAB2, TAB3)
- TRAF6 is linked to TOLLIP
- TRAF6 -> IRF7
- MEKK3 (MAP3K3) -> MKK3 (MAP2K3)
- MEKK3 (MAP3K3) -> MKK6 (MAP2K6)
- MEKK3 (MAP3K3) -> MKK4 (MAP2K4)
- MEKK3 (MAP3K3) -> MKK7 (MAP2K7)
- MKK3 (MAP2K3) -> MAPKp38beta (MAPK11)
- MKK3 (MAP2K3) -> MAPKp38alpha (MAPK14)
- MKK6 (MAP2K6) -> MAPKp38beta (MAPK11)
- MKK6 (MAP2K6) -> MAPKp38alpha (MAPK14)
- MKK4 (MAP2K4) -> MAPKp38beta (MAPK11)
- MKK4 (MAP2K4) -> MAPKp38alpha (MAPK14)
- MKK4 (MAP2K4) -> (JNK1 (MAPK8), JNK2 (MAPK9), JNK3 (MAPK10))
- MKK7 (MAP2K7) -> (JNK1 (MAPK8), JNK2 (MAPK9), JNK3 (MAPK10))
- MEKK1 (MAP3K1) -> MKK3 (MAP2K3)
- MEKK1 (MAP3K1) -> MKK6 (MAP2K6)
- MEKK1 (MAP3K1) -> MKK4 (MAP2K4)
- MEKK1 (MAP3K1) -> MKK7 (MAP2K7)
- MEKK1 (MAP3K1) -> MKK1 (MAP2K1)
- MEKK1 (MAP3K1) -> IKKalpha (CHUK)
- MKK1 (MAP2K1) -> (ERK1 (MAPK3), ERK2 (MAPK1))
- IRF7 -> [IFNalpha/beta] [nucleus]
- MYD88 is linked to IRAK1
- MYD88 is linked to IRAK2
- MYD88 is linked to TRAF6
- MYD88 is linked to IRAK4
- MYD88 -> IRF7
- IRAK4 is linked to IRAK2
- IRAK4 is linked to TRAF6
- IL1RAP -> IRAK1
- IL1RAP -> MYD88
- IL1RAP -> TOLLIP
- (IKKalpha (CHUK), IKKgamma (TANK), IKKbeta (IKBKB)) -> NF-kappaB p105 (NFKB1)
- (IKKalpha (CHUK), IKKgamma (TANK), IKKbeta (IKBKB)) -> IkapaBalpha (NFKBIA)
- (IKKalpha (CHUK), IKKgamma (TANK), IKKbeta (IKBKB)) -> IkappaBbeta (NFKBIB)
- (IKKalpha (CHUK), IKKgamma (TANK), IKKbeta (IKBKB)) -> (NF-kappaB p50, NF-kappaB p65 (RELA))
- NF-kappaB p105 (NFKB1) -> TPL2 (MAP3K8)
- IkapaBalpha (NFKBIA) -> (NF-kappaB p50, NF-kappaB p65 (RELA))
- (NF-kappaB p50, NF-kappaB p65 (RELA)) -> [IL1,8,6, TNFa, IFNg, COX2, iNOS] [nucleus]
- IkappaBbeta (NFKBIB) -> (NF-kappaB p50, NF-kappaB p65 (RELA))
- IL1B (IL1A) -> IL1R1
- IL1B (IL1A) -> IL1RAP
- NF-kappaB p50 is linked to NF-kappaB p65 (RELA)

Gene products (50): IL1A, MYD88, MAP3K8, MAP3K1, ELK1, CHUK, IRAK4, NFKBIA, IRAK1, IRF7, MAP3K7, NFKB1, RPS6KA5, TRAF6, TOLLIP, MAPK8, IRAK2, MAPK3, IL1R1, MAP2K3, SAFB, RELA, MAP3K14, MAPKAPK2, TAB1, MAP3K3, MAPK11, MBP, IL1RAP, TAB2, TAB3, MAP2K6, MAP2K4, MAP2K7, MAP2K1, MAP2K2, TANK, IKBKB, MAPK14, MAPK9, MAPK10, MAPK1, NFKBIB, ATF2, MKNK1, FOS, MYC, MKNK2, Histone H3, EIF4E

Linked pathways: Translation; Modification; cyclinD1 etc.; IL1,8,6, TNFa, IFNg, COX2, iNOS; B-defensin2 etc; IFNalpha/beta; Cell Cycle
References:
- Martinon F et al. (2009) The inflammasomes: guardians of the body. Annu Rev Immunol. PMID 19302040
- Sims JE et al. (2001) A new nomenclature for IL-1-family genes. Trends Immunol. PMID 11574262
- Chang L et al. (2001) Mammalian MAP kinase signalling cascades. Nature. PMID 11242034
- Pathak S et al. (2012) O-GlcNAcylation of TAB1 modulates TAK1-mediated cytokine release. EMBO J. PMID 22307082
- Acuner Ozbabacan SE et al. (2014) The Structural Pathway of Interleukin 1 (IL-1) Initiated Signaling Reveals Mechanisms of Oncogenic Mutations and SNPs in Inflammation and Cancer. PLoS Comput Biol. PMID 24550720
- Pizarro TT et al. (2007) Cloning IL-1 and the birth of a new era in cytokine biology. J Immunol. PMID 17442919
- Dunn E et al. (2001) Annotating genes with potential roles in the immune system: six new members of the IL-1 family. Trends Immunol. PMID 11574261
- Lawson C et al. (2007) Increased expression of interleukin-1 receptor type 1 in active endometriotic lesions. Reproduction. PMID 17244752